Cul5 (MGI:MGI:1922967)
Organism: Mus musculus
Type: Gene Ontology causal activity model

Annotated activities:
- Cul5 acts causally upstream of or within protein ubiquitination (input Dab1) [PMID 24210661]
- Cul5 acts causally upstream of or within radial glia guided migration of Purkinje cell [PMID 24210661]
- Cul5 acts causally upstream of or within cerebral cortex radially oriented cell migration [PMID 24210661]
- Cul5 has protein binding; input Rabl2; occurs in testis [PMID 23055941]
- Cul5 has protein binding; input Cul3 [PMID 22709582]
- Cul5 has protein binding; input Socs7 [PMID 24210661]
- Cul5 has protein binding; input Socs3 [PMID 15601820]
Other statements:
- Cul5 (part of Cul5-RING ubiquitin ligase complex) [GO_REF:0000008]